Glycolysis (SMP0497571)

Organism: Escherichia coli (strain ATCC 8739 / DSM 1576 / Crooks)
Category: Metabolite Pathway / Metabolic

Description:
Glycolysis is a metabolic pathway consisting of ten reactions that convert glucose to pyruvate, releasing energy to form ATP and NADH. It occurs in two phases: the chemical priming phase and the energy-yielding phase. In the priming phase, D-glucose, which can be imported or derived from galactose metabolism, is phosphorylated to glucose-6-phosphate by a hexokinase-like enzyme, using ATP. This is then converted to fructose-6-phosphate, which is further phosphorylated to fructose-1,6-bisphosphate by 6-phosphofructokinase, also using ATP. Aldolase then splits fructose-1,6-bisphosphate into dihydroxyacetone phosphate and glyceraldehyde-3-phosphate, which can interconvert via triosephosphate isomerase. In the energy-yielding phase, glyceraldehyde-3-phosphate is converted to 1,3-bisphosphoglycerate by glyceraldehyde-3-phosphate dehydrogenase, producing NADH in the process. ATP is generated when 1,3-bisphosphoglycerate is converted to 3-phosphoglycerate. Further steps involve the conversion of 3-phosphoglycerate to 2-phosphoglycerate by phosphoglycerate mutase, followed by conversion to phosphoenolpyruvate by enolase. Finally, pyruvate kinase converts phosphoenolpyruvate to pyruvate, producing ATP in the process. Pyruvate then participates in further metabolic pathways, including pyruvate metabolism, tyrosine metabolism, and the synthesis of pantothenate and CoA.

Compounds and other labels in the diagram:
1,3-bisphosphoglycerate; 2-Phosphoglyceric acid; 3-Phosphoglyceric acid; Acetyl-CoA; D-Glucose; D-Glyceraldehyde 3-phosphate; Dihydroxyacetone phosphate; Fructose 1,6-bisphosphate; Fructose 6-phosphate; NAD; NADH; Phosphoenol pyruvate; Pyruvate; Pyruvic acid

References:
PMID 3023349, PMID 8905232, PMID 9278503, PMID 2457575, PMID 2960675, PMID 8764513, PMID 14511906, PMID 2549364, PMID 1593646, PMID 6235149, PMID 6310120, PMID 9097039, PMID 16738553, PMID 9531482, PMID 1862091, PMID 2990926, PMID 2546007, PMID 4942326, PMID 2513001, PMID 16516921